BirA regulon
Bacillus halodurans C-125, RegPrecise 3

Biological process: Biotin biosynthesis
Effector: Biotin
Regulator family: BirA
Regulator locus tag: BH1685
Regulog: BirA - Bacillales
Regulator type: Transcription factor
Regulation mode: repressor
Size: 7 genes in 4 operons
Method: comparative genomics reconstruction; positions are relative to the first gene's start codon

Regulated operons:
- bioY1. Sites: ATGTCAAC-(15)-GTTGACAA at -87 (score 8.6); ATGTTAAC-(15)-GTAAACAT at -33 (score 7.8). Genes: bioY1 (BH3358): Substrate-specific component BioY of biotin ECF transporter.
- bioF-bioH-bioC. Site: ATGTTAAC-(15)-GTTAACAA at -66 (score 8.8). Genes: bioF (BH3907): 8-amino-7-oxononanoate synthase (EC 2.3.1.47); bioH (BH3908): Biotin synthesis protein bioH; bioC (BH3909): SAM-dependent methyltransferase.
- bioB. Site: TTGTTAAC-(15)-GTTTACAA at -56 (score 8.7). Genes: bioB (BH1748): Biotin synthase (EC 2.8.1.6).
- bioD-bioA. Site: ATGTTAAC-(15)-GTTAACAT at -42 (score 8.7). Genes: bioD (BH0783): Dethiobiotin synthetase (EC 6.3.3.3); bioA (BH0782): Adenosylmethionine-8-amino-7-oxononanoate aminotransferase (EC 2.6.1.62).
